Organism: Serendipita vermifera subsp. bescii (Mycorrhizal fungus)

Member: Methyltransferase/ribosomally synthesized type I borosin cyclic peptide precursor sveMA, UniProt P9WEM8, EC 2.1.1.-
  Function: Fusion protein of the methyltransferase sveM and a type I borosin core peptide; part of the gene cluster that mediates the biosynthesis of a type I borosin, a highly methylated cyclic peptide with potent biological activities (PubMed:31117659). Type I borosins derive from the C-terminus of the fusion protein, and it is the same protein that methylates its own C-terminus using S-adenosyl methionine (SAM) (PubMed:31117659). The C-terminus is subsequently cleaved off and macrocyclized by a prolyloligopeptidase to give the final product (By similarity).
  Evidence for the pathway: curator inference (PMID:31117659)

Pathway: Secondary metabolite biosynthesis in Serendipita vermifera subsp. bescii (Mycorrhizal fungus).
